Schematic of albumin/AlbiVax nanocomplexes for efficient vaccine delivery and combination cancer immunotherapy
Albumin/vaccine nanocomplexes that assemble in vivo for combination cancer immunotherapy. Guizhi Zhu, et al. Nat Commun. 2017;8:1954. PMC5715147, F1

Schematic of albumin/AlbiVax nanocomplexes for efficient vaccine delivery and combination cancer immunotherapy. a Upper: structure of HSA (PDB ID: 2BXH) and chemical structure of MEB; lower: schematic structure of albumin/MEB nanocomplexes (left) and 3D molecular structure predicted by molecular docking (right). Sticks represent MEB and the amino acid residues in the binding site I of HSA. Green dashed lines represent hydrogen bonds between MEB and amino acids. b Working mechanism of albumin/AlbiVax nanocomplexes as potent T cell vaccines. Left box: modular structures of AlbiCpG and albumin-binding Ag (AlbiAg). AlbiCpG were engineered by site specifically conjugating MEB and thiol-modified CpG, with hexaethyloxy-glycol (HEG) as tunable linkers; AlbiAg was synthesized by conjugating MEB and cysteine-modified Ags, including TAA and tumor-specific neoantigen discovered via exome sequencing. Left lower: locally administered AlbiVax binds to endogenous albumin and assembles into albumin/AlbiVax nanocomplexes, which were efficiently delivered to LNs due to lymphatic drainage and prolonged retention in LNs. Right: harnessing the endocytosis pathway of albumin, albumin/AlbiCpG and albumin/AlbiAg nanocomplexes were co-delivered into APCs and activated APCs for antigen cross presentation and clonal expansion of antigen-specific CD8+ CTLs, thereby eliciting robust and durable antitumor immunity. While albumin/AlbiVax nanocomplexes upregulated the expression of PD-1 on these CD8+ CTLs, combination of albumin/AlbiVax nanocomplexes with anti-PD-1 dramatically enhanced immunotherapeutic efficacy in established primary and metastatic tumors. The pharmacological behaviors of albumin/AlbiVax nanocomplexes were studied by quantitative PET imaging, light sheet fluorescence microscopy in whole cleared tissue, and super-resolution imaging in single APCs

Automatic matches of the figure's words to Homo sapiens gene names (unchecked): APC, MICE, APCS
